PKN1 (Homo sapiens): relations recorded in Comparative Toxicogenomics Database

PKN1 is affected by 2,3,7,8-tetrachlorodibenzodioxine [PMID 21632981, 34747641]; 3-Nitrobenzanthrone [PMID 34036453]; Arsenic [PMID 25304211]; Copper [PMID 30911355]; FR900359 [PMID 37730182]; N-methyl-4-phenylpyridinium [PMID 22776087, 24810058]; O-methyleugenol [PMID 32234424]; Vanadium [PMID 19000753]; all-trans-retinoic acid [PMID 15498508, 33167477]; benzo[a]pyrene [PMID 20106945, 21632981, 27901495]; bisphenol A [PMID 31601247, 34947998, 36232920]; caffeine [PMID 35688186]; chelator [PMID 30911355]; cisplatin [PMID 27594783]; cobalt dichloride [PMID 19320972]; copper(II) sulfate [PMID 19549813]; coumarin [PMID 35688186]; crocidolite asbestos [PMID 17331233]; cyclosporin A [PMID 20106945]; fulvestrant [PMID 31601247]; ivermectin [PMID 32959892]; perfluorononanoic acid [PMID 32588087]; quercetin [PMID 21632981]; rotenone [PMID 29955902]; sunitinib [PMID 31533062].
PKN1 is affected by tamibarotene [PMID 15498508]; valproic acid [PMID 29154799].